Organism: Homo sapiens

Regulation collected from pathway and interaction resources:
ATM (Serine-protein kinase ATM) acts on [this gene product] [SPIKE; PMID 17525332]
Binding partners, no direction known: CDR2 [HuRI, IntAct; PMID 25416956, 32296183]; CEP70 [HuRI, IntAct; PMID 25416956, 31515488, 32296183]; FSD2 [HuRI, IntAct; PMID 25416956, 32296183]; KRT31 [HINT, HuRI, IntAct; PMID 34133714, 25416956, 32296183]; KRT40 [HuRI, IntAct; PMID 25416956, 32296183]; LDOC1 [HuRI, IntAct; PMID 25416956, 31515488, 32296183]; MID2 [HuRI, IntAct; PMID 25416956, 32296183]; NAB2 [HuRI, IntAct; PMID 25416956, 32296183]; PNMA1 [HPRD, SPIKE; PMID 16169070, 16713569]; REL [HuRI, IntAct; PMID 30886144, 32296183]; ROPN1 [HuRI, IntAct; PMID 25416956, 31515488, 32296183]; TRIM54 [HuRI, IntAct; PMID 25416956, 32296183]

Intercellular roles and location: intracellular

Target: LENG1
Identifier: Q96BZ8
Protein name: Leukocyte receptor cluster member 1